Ppargc1b: innate immunity interactions
Curated in InnateDB. Organism: Mus musculus.

Complex of 3 interactors (physical association). anti tag coimmunoprecipitation, brown preadipocyte, PMID 17618855